L-arginine degradation via ADI pathway in Campylobacter curvus (strain 525.92)

Class: Amino-acid degradation

Sub-pathway: carbamoyl phosphate from L-arginine
Step 2 of 2: Ornithine carbamoyltransferase, gene arcB (Ccur92_13560), UniProt A7GZL8, EC 2.1.3.3
  carbamoyl phosphate + L-ornithine = L-citrulline + phosphate + H(+) [RHEA:19513]
  Location: Cytoplasm
  Function: Reversibly catalyzes the transfer of the carbamoyl group from carbamoyl phosphate (CP) to the N(epsilon) atom of ornithine (ORN) to produce L-citrulline.
  Evidence for the pathway: by sequence model
